MNXR114251: 3-{[(2E)-4-amino-4-oxobut-2-enoyl]amino}-L-alanine:L-isoleucine ligase (ADP-forming)

Reaction: N(3)-fumaramoyl-(S)-2,3-diaminopropanoate + ATP + L-isoleucine = dapdiamide B + H(+) + ADP + phosphate
Mass and charge balanced.
EC numbers: 6.3.2.47 (dapdiamide synthase)

The same reaction in each source database:
- KEGG R10943 (3-{[(2E)-4-amino-4-oxobut-2-enoyl]amino}-L-alanine:L-isoleucine ligase (ADP-forming)): ATP + 3-{[(2E)-4-Amino-4-oxobut-2-enoyl]amino}-L-alanine + L-Isoleucine <=> ADP + Orthophosphate + Dapdiamide B
- MetaCyc RXN-16292: N-3-fumaramoyl-L-2,3-diaminopropanoate + L-isoleucine + ATP => dapdiamide B + ADP + phosphate + H+
- Rhea 44348: N(3)-fumaramoyl-(S)-2,3-diaminopropanoate + L-isoleucine + ATP = dapdiamide B + ADP + phosphate + H(+)
- ModelSEED rxn41705: ATP + L-Isoleucine + 3-{[(2E)-4-amino-4-oxobut-2-enoyl]amino}-L-alanine = ADP + Phosphate + H+ + N-[(2S)-3-{[(2E)-4-amino-4-oxobut-2-enoyl]amino}-2-methylpropanoyl]-L-isoleucine
